# HMG20B (high mobility group 20B)

Organism: Homo sapiens
Source: OmniPath curated transcription factor targets

Targets, with the resources that list them (1):
- BRCA2 (BRCA2 DNA repair associated): CollecTRI, DoRothEA, TRRUST; PMID 21399666
